KDM family proteins participates in abnormal regulation of ER-mediated transactivation to confer endocrine insensitivity/resistance
Histone lysine demethylases in breast cancer: molecular mechanisms, biological functions, and therapeutic intervention. Anqi Wang, et al. Mol Cancer. 2026;25(NA). PMC12882162, F7

The KDM family proteins participates in abnormal regulation of ER-mediated transactivation to confer endocrine insensitivity/resistance. A ER co-regulator PELP1 interacts with KDM1 to upregulate ERα transcriptional activity. PELP1-KDM1 positively regulates the HER2-aromatase pathway, increasing aromatase expression and contributing to aromatase inhibitor (AI) resistance. B KDM3A directly associates with ER and co-activates ER action. Upon estrogen stimulation, KDM3A demethylates H3K9me1/2 at estrogen-response elements (EREs) located within promoters and enhancers, thereby facilitating transcription of canonical ER target genes. In estrogen-deprived settings, ACK1 phosphorylates KDM3A, enabling KDM3A to activate the expression of HOXA1, a pro-oncogenic downstream target of ER in the presence of tamoxifen. C Fbxo22-mediated KDM4B degradation determines selective estrogen receptor modulator (Tamoxifen) activity in luminal breast cancer. KDM4B acts as a critical ER co-activator. It docks directly onto ER, erases the repressive H3K9me3 mark at estrogen-responsive elements (ERE) and thus licenses ER target-gene transcription. KDM4B binds to the ER AF1 domain and associates with steroid receptor coactivator 3 (SRC-3) to facilitate ER transcriptional activity. During endocrine therapy with Tamoxifen in Tamoxifen sensitive state, KDM4B degradation by Fbox22-mediated unbiquitination releases SRC-3 association with ER, thereby leading to ER action inactive. When Fbox22 is down-regulated in luminal breast cancer, KDM4B/SRC-3 complex co-activates transcriptional activity of ER, resulting in Tamoxifen insensitive. D With the treatment of Tamoxifen, KDM5A cooperates with the histone acetyltransferase p300 to enhance the expression of ER target genes, such as NRIP1 and CCND1, consequently leading to endocrine resistance. KDM5C directly interacts with ER and ZMYND8 at ER enhancer regions, thereby promoting the transcriptional activation of ER downstream target genes to promote cell proliferation in breast cancer. The compounds targeting ER and KDM5C exert synergistic therapeutic benefits

Automatic matches of the figure's words to Homo sapiens gene names (unchecked): PELP1, KDM4B, SET, KDM3A, HOXA1, KDM5A, KDM5C, ZMYND8
